Curated chemical-gene interactions, Comparative Toxicogenomics Database
Organism: Rattus norvegicus

Interactions in context:
- Acetylcysteine promotes the reaction [the compound inhibits the reaction [Paraquat promotes the reaction [Zinc Sulfate results in decreased activity of GSR protein]]] (PMID 25724285)
- Acetylcysteine promotes the reaction [the compound inhibits the reaction [Paraquat results in decreased activity of GSR protein]] (PMID 25724285)
- Acetylcysteine promotes the reaction [the compound inhibits the reaction [Zinc Sulfate promotes the reaction [Paraquat results in decreased activity of GSR protein]]] (PMID 25724285)
- Acetylcysteine promotes the reaction [the compound inhibits the reaction [Zinc Sulfate results in decreased activity of GSR protein]] (PMID 25724285)
- Acetylcysteine promotes the reaction [Zinc Sulfate inhibits the reaction [the compound results in decreased activity of GSR protein]] (PMID 25724285)
- the compound inhibits the reaction [Paraquat promotes the reaction [Zinc Sulfate results in decreased activity of GSR protein]] (PMID 25724285)
- the compound inhibits the reaction [Paraquat results in decreased activity of GSR protein] (PMID 25724285)
- the compound inhibits the reaction [Zinc Sulfate promotes the reaction [Paraquat results in decreased activity of GSR protein]] (PMID 25724285)
- the compound inhibits the reaction [Zinc Sulfate results in decreased activity of GSR protein] (PMID 25724285)
- the compound promotes the reaction [Acetylcysteine inhibits the reaction [Paraquat promotes the reaction [Zinc Sulfate results in decreased activity of GSR protein]]] (PMID 25724285)
- the compound promotes the reaction [Acetylcysteine inhibits the reaction [Paraquat results in decreased activity of GSR protein]] (PMID 25724285)
- the compound promotes the reaction [Acetylcysteine inhibits the reaction [Zinc Sulfate promotes the reaction [Paraquat results in decreased activity of GSR protein]]] (PMID 25724285)
- the compound promotes the reaction [Acetylcysteine inhibits the reaction [Zinc Sulfate results in decreased activity of GSR protein]] (PMID 25724285)
- [Acetylcysteine co-treated with the compound] promotes the reaction [[Zinc Sulfate co-treated with Paraquat] results in increased activity of GSTA4 protein] (PMID 25724285)
- [the compound co-treated with Acetylcysteine] promotes the reaction [Paraquat results in increased activity of GSTA4 protein] (PMID 25724285)
- [the compound co-treated with Acetylcysteine] promotes the reaction [Zinc Sulfate results in increased activity of GSTA4 protein] (PMID 25724285)
- Acetylcysteine promotes the reaction [the compound inhibits the reaction [Paraquat promotes the reaction [Zinc Sulfate results in increased activity of MPO protein]]] (PMID 25724285)
- Acetylcysteine promotes the reaction [the compound inhibits the reaction [Paraquat results in increased activity of MPO protein]] (PMID 25724285)
- Acetylcysteine promotes the reaction [the compound inhibits the reaction [Zinc Sulfate promotes the reaction [Paraquat results in increased activity of MPO protein]]] (PMID 25724285)
- Acetylcysteine promotes the reaction [the compound inhibits the reaction [Zinc Sulfate results in increased activity of MPO protein]] (PMID 25724285)
- the compound inhibits the reaction [Paraquat promotes the reaction [Zinc Sulfate results in increased activity of MPO protein]] (PMID 25724285)
- the compound inhibits the reaction [Paraquat results in increased activity of MPO protein] (PMID 25724285)
- the compound inhibits the reaction [Zinc Sulfate promotes the reaction [Paraquat results in increased activity of MPO protein]] (PMID 25724285)
- the compound inhibits the reaction [Zinc Sulfate results in increased activity of MPO protein] (PMID 25724285)
- the compound promotes the reaction [Acetylcysteine inhibits the reaction [Paraquat promotes the reaction [Zinc Sulfate results in increased activity of MPO protein]]] (PMID 25724285)
- the compound promotes the reaction [Acetylcysteine inhibits the reaction [Paraquat results in increased activity of MPO protein]] (PMID 25724285)
- the compound promotes the reaction [Acetylcysteine inhibits the reaction [Zinc Sulfate promotes the reaction [Paraquat results in increased activity of MPO protein]]] (PMID 25724285)
- the compound promotes the reaction [Acetylcysteine inhibits the reaction [Zinc Sulfate results in increased activity of MPO protein]] (PMID 25724285)
- Acetylcysteine promotes the reaction [the compound inhibits the reaction [Paraquat promotes the reaction [Zinc Sulfate results in increased expression of MT1A mRNA]]] (PMID 25724285)
- Acetylcysteine promotes the reaction [the compound inhibits the reaction [Paraquat promotes the reaction [Zinc Sulfate results in increased expression of MT1A protein]]] (PMID 25724285)
- Acetylcysteine promotes the reaction [the compound inhibits the reaction [Paraquat results in increased expression of MT1A mRNA]] (PMID 25724285)
- Acetylcysteine promotes the reaction [the compound inhibits the reaction [Paraquat results in increased expression of MT1A protein]] (PMID 25724285)
- Acetylcysteine promotes the reaction [the compound inhibits the reaction [Zinc Sulfate promotes the reaction [Paraquat results in increased expression of MT1A mRNA]]] (PMID 25724285)
- Acetylcysteine promotes the reaction [the compound inhibits the reaction [Zinc Sulfate promotes the reaction [Paraquat results in increased expression of MT1A protein]]] (PMID 25724285)
- Acetylcysteine promotes the reaction [the compound inhibits the reaction [Zinc Sulfate results in increased expression of MT1A mRNA]] (PMID 25724285)
- Acetylcysteine promotes the reaction [the compound inhibits the reaction [Zinc Sulfate results in increased expression of MT1A protein]] (PMID 25724285)
- the compound inhibits the reaction [Paraquat promotes the reaction [Zinc Sulfate results in increased expression of MT1A mRNA]] (PMID 25724285)
- the compound inhibits the reaction [Paraquat promotes the reaction [Zinc Sulfate results in increased expression of MT1A protein]] (PMID 25724285)
- the compound inhibits the reaction [Paraquat results in increased expression of MT1A mRNA] (PMID 25724285)
- the compound inhibits the reaction [Paraquat results in increased expression of MT1A protein] (PMID 25724285)
- the compound inhibits the reaction [Zinc Sulfate promotes the reaction [Paraquat results in increased expression of MT1A mRNA]] (PMID 25724285)
- the compound inhibits the reaction [Zinc Sulfate promotes the reaction [Paraquat results in increased expression of MT1A protein]] (PMID 25724285)
- the compound inhibits the reaction [Zinc Sulfate results in increased expression of MT1A mRNA] (PMID 25724285)
- the compound inhibits the reaction [Zinc Sulfate results in increased expression of MT1A protein] (PMID 25724285)
- the compound promotes the reaction [Acetylcysteine inhibits the reaction [Paraquat promotes the reaction [Zinc Sulfate results in increased expression of MT1A mRNA]]] (PMID 25724285)
- the compound promotes the reaction [Acetylcysteine inhibits the reaction [Paraquat promotes the reaction [Zinc Sulfate results in increased expression of MT1A protein]]] (PMID 25724285)
- the compound promotes the reaction [Acetylcysteine inhibits the reaction [Paraquat results in increased expression of MT1A mRNA]] (PMID 25724285)
- the compound promotes the reaction [Acetylcysteine inhibits the reaction [Paraquat results in increased expression of MT1A protein]] (PMID 25724285)
- the compound promotes the reaction [Acetylcysteine inhibits the reaction [Zinc Sulfate promotes the reaction [Paraquat results in increased expression of MT1A mRNA]]] (PMID 25724285)
- the compound promotes the reaction [Acetylcysteine inhibits the reaction [Zinc Sulfate promotes the reaction [Paraquat results in increased expression of MT1A protein]]] (PMID 25724285)
- the compound promotes the reaction [Acetylcysteine inhibits the reaction [Zinc Sulfate results in increased expression of MT1A mRNA]] (PMID 25724285)
- the compound promotes the reaction [Acetylcysteine inhibits the reaction [Zinc Sulfate results in increased expression of MT1A protein]] (PMID 25724285)
- Acetylcysteine promotes the reaction [the compound inhibits the reaction [Paraquat promotes the reaction [Zinc Sulfate results in increased expression of MT2A mRNA]]] (PMID 25724285)
- Acetylcysteine promotes the reaction [the compound inhibits the reaction [Paraquat promotes the reaction [Zinc Sulfate results in increased expression of MT2A protein]]] (PMID 25724285)
- Acetylcysteine promotes the reaction [the compound inhibits the reaction [Paraquat results in increased expression of MT2A mRNA]] (PMID 25724285)
- Acetylcysteine promotes the reaction [the compound inhibits the reaction [Paraquat results in increased expression of MT2A protein]] (PMID 25724285)
- Acetylcysteine promotes the reaction [the compound inhibits the reaction [Zinc Sulfate promotes the reaction [Paraquat results in increased expression of MT2A mRNA]]] (PMID 25724285)
- Acetylcysteine promotes the reaction [the compound inhibits the reaction [Zinc Sulfate promotes the reaction [Paraquat results in increased expression of MT2A protein]]] (PMID 25724285)
- Acetylcysteine promotes the reaction [the compound inhibits the reaction [Zinc Sulfate results in increased expression of MT2A mRNA]] (PMID 25724285)
- Acetylcysteine promotes the reaction [the compound inhibits the reaction [Zinc Sulfate results in increased expression of MT2A protein]] (PMID 25724285)
- the compound inhibits the reaction [Paraquat promotes the reaction [Zinc Sulfate results in increased expression of MT2A mRNA]] (PMID 25724285)
- the compound inhibits the reaction [Paraquat promotes the reaction [Zinc Sulfate results in increased expression of MT2A protein]] (PMID 25724285)
- the compound inhibits the reaction [Paraquat results in increased expression of MT2A mRNA] (PMID 25724285)
- the compound inhibits the reaction [Paraquat results in increased expression of MT2A protein] (PMID 25724285)
- the compound inhibits the reaction [Zinc Sulfate promotes the reaction [Paraquat results in increased expression of MT2A mRNA]] (PMID 25724285)
- the compound inhibits the reaction [Zinc Sulfate promotes the reaction [Paraquat results in increased expression of MT2A protein]] (PMID 25724285)
- the compound inhibits the reaction [Zinc Sulfate results in increased expression of MT2A mRNA] (PMID 25724285)
- the compound inhibits the reaction [Zinc Sulfate results in increased expression of MT2A protein] (PMID 25724285)
- the compound promotes the reaction [Acetylcysteine inhibits the reaction [Paraquat promotes the reaction [Zinc Sulfate results in increased expression of MT2A mRNA]]] (PMID 25724285)
- the compound promotes the reaction [Acetylcysteine inhibits the reaction [Paraquat promotes the reaction [Zinc Sulfate results in increased expression of MT2A protein]]] (PMID 25724285)
- the compound promotes the reaction [Acetylcysteine inhibits the reaction [Paraquat results in increased expression of MT2A mRNA]] (PMID 25724285)
- the compound promotes the reaction [Acetylcysteine inhibits the reaction [Paraquat results in increased expression of MT2A protein]] (PMID 25724285)
- the compound promotes the reaction [Acetylcysteine inhibits the reaction [Zinc Sulfate promotes the reaction [Paraquat results in increased expression of MT2A mRNA]]] (PMID 25724285)
- the compound promotes the reaction [Acetylcysteine inhibits the reaction [Zinc Sulfate promotes the reaction [Paraquat results in increased expression of MT2A protein]]] (PMID 25724285)
- the compound promotes the reaction [Acetylcysteine inhibits the reaction [Zinc Sulfate results in increased expression of MT2A mRNA]] (PMID 25724285)
- the compound promotes the reaction [Acetylcysteine inhibits the reaction [Zinc Sulfate results in increased expression of MT2A protein]] (PMID 25724285)

Effects on cell and tissue processes:
- the compound inhibits the reaction [[Isoniazid co-treated with Buthionine Sulfoximine] results in increased DNA metabolic process], in Cerebellar Cortex, Interneurons, Cells, Cultured (PMID 24929095)
- the compound inhibits the reaction [[[Isoniazid co-treated with Buthionine Sulfoximine] results in increased DNA metabolic process] which results in increased abundance of 8-Hydroxy-2'-Deoxyguanosine], in Cerebellar Cortex, Interneurons, Cells, Cultured (PMID 24929095)
- Acetylcysteine promotes the reaction [the compound inhibits the reaction [Paraquat promotes the reaction [Zinc Sulfate results in decreased glutathione biosynthetic process]]], in Neutrophils (PMID 25724285)
- Acetylcysteine promotes the reaction [the compound inhibits the reaction [Paraquat results in decreased glutathione biosynthetic process]], in Neutrophils (PMID 25724285)
- Acetylcysteine promotes the reaction [the compound inhibits the reaction [Zinc Sulfate promotes the reaction [Paraquat results in decreased glutathione biosynthetic process]]], in Neutrophils (PMID 25724285)
- Acetylcysteine promotes the reaction [the compound inhibits the reaction [Zinc Sulfate results in decreased glutathione biosynthetic process]], in Neutrophils (PMID 25724285)
- the compound inhibits the reaction [Paraquat promotes the reaction [Zinc Sulfate results in decreased glutathione biosynthetic process]], in Neutrophils (PMID 25724285)
- the compound inhibits the reaction [Paraquat results in decreased glutathione biosynthetic process], in Neutrophils (PMID 25724285)
- the compound inhibits the reaction [Zinc Sulfate promotes the reaction [Paraquat results in decreased glutathione biosynthetic process]], in Neutrophils (PMID 25724285)
- the compound inhibits the reaction [Zinc Sulfate results in decreased glutathione biosynthetic process], in Neutrophils (PMID 25724285)
- the compound promotes the reaction [Acetylcysteine inhibits the reaction [Paraquat promotes the reaction [Zinc Sulfate results in decreased glutathione biosynthetic process]]], in Neutrophils (PMID 25724285)
- the compound promotes the reaction [Acetylcysteine inhibits the reaction [Paraquat results in decreased glutathione biosynthetic process]], in Neutrophils (PMID 25724285)
- the compound promotes the reaction [Acetylcysteine inhibits the reaction [Zinc Sulfate promotes the reaction [Paraquat results in decreased glutathione biosynthetic process]]], in Neutrophils (PMID 25724285)
- the compound promotes the reaction [Acetylcysteine inhibits the reaction [Zinc Sulfate results in decreased glutathione biosynthetic process]], in Neutrophils (PMID 25724285)
- [Acetylcysteine co-treated with the compound] inhibits the reaction [Paraquat promotes the reaction [Zinc Sulfate results in increased glutathione peroxidase activity]], in Neutrophils (PMID 25724285)
- [Acetylcysteine co-treated with the compound] inhibits the reaction [Zinc Sulfate promotes the reaction [Paraquat results in increased glutathione peroxidase activity]], in Neutrophils (PMID 25724285)
- [the compound co-treated with Acetylcysteine] inhibits the reaction [Paraquat results in increased glutathione peroxidase activity], in Neutrophils (PMID 25724285)
- [the compound co-treated with Acetylcysteine] inhibits the reaction [Zinc Sulfate results in increased glutathione peroxidase activity], in Neutrophils (PMID 25724285)
- the compound inhibits the reaction [Paraquat promotes the reaction [Zinc Sulfate results in increased glutathione peroxidase activity]], in Neutrophils (PMID 25724285)
- the compound inhibits the reaction [Paraquat results in increased glutathione peroxidase activity], in Neutrophils (PMID 25724285)
- the compound inhibits the reaction [Zinc Sulfate promotes the reaction [Paraquat results in increased glutathione peroxidase activity]], in Neutrophils (PMID 25724285)
- the compound inhibits the reaction [Zinc Sulfate results in increased glutathione peroxidase activity], in Neutrophils (PMID 25724285)
- Acetylcysteine promotes the reaction [the compound inhibits the reaction [Paraquat promotes the reaction [Zinc Sulfate results in increased lipid catabolic process]]], in Neutrophils (PMID 25724285)
- Acetylcysteine promotes the reaction [the compound inhibits the reaction [Paraquat results in increased lipid catabolic process]], in Neutrophils (PMID 25724285)
- Acetylcysteine promotes the reaction [the compound inhibits the reaction [Zinc Sulfate promotes the reaction [Paraquat results in increased lipid catabolic process]]], in Neutrophils (PMID 25724285)
- Acetylcysteine promotes the reaction [the compound inhibits the reaction [Zinc Sulfate results in increased lipid catabolic process]], in Neutrophils (PMID 25724285)
- the compound inhibits the reaction [Paraquat promotes the reaction [Zinc Sulfate results in increased lipid catabolic process]], in Neutrophils (PMID 25724285)
- the compound inhibits the reaction [Paraquat results in increased lipid catabolic process], in Neutrophils (PMID 25724285)
- the compound inhibits the reaction [Zinc Sulfate promotes the reaction [Paraquat results in increased lipid catabolic process]], in Neutrophils (PMID 25724285)
- the compound inhibits the reaction [Zinc Sulfate results in increased lipid catabolic process], in Neutrophils (PMID 25724285)
- the compound promotes the reaction [Acetylcysteine inhibits the reaction [Paraquat promotes the reaction [Zinc Sulfate results in increased lipid catabolic process]]], in Neutrophils (PMID 25724285)
- the compound promotes the reaction [Acetylcysteine inhibits the reaction [Paraquat results in increased lipid catabolic process]], in Neutrophils (PMID 25724285)
- the compound promotes the reaction [Acetylcysteine inhibits the reaction [Zinc Sulfate promotes the reaction [Paraquat results in increased lipid catabolic process]]], in Neutrophils (PMID 25724285)
- the compound promotes the reaction [Acetylcysteine inhibits the reaction [Zinc Sulfate results in increased lipid catabolic process]], in Neutrophils (PMID 25724285)
- the compound inhibits the reaction [[Isoniazid co-treated with Buthionine Sulfoximine] results in increased positive regulation of cell death], in Cerebellar Cortex, Interneurons, Cells, Cultured (PMID 24929095)
- the compound inhibits the reaction [[Isoniazid co-treated with Buthionine Sulfoximine] results in increased positive regulation of reactive oxygen species biosynthetic process], in Cerebellar Cortex, Interneurons, Cells, Cultured (PMID 24929095)
- Acetylcysteine promotes the reaction [the compound inhibits the reaction [Paraquat promotes the reaction [Zinc Sulfate results in increased reactive oxygen species metabolic process]]], in Neutrophils (PMID 25724285)
- Acetylcysteine promotes the reaction [the compound inhibits the reaction [Paraquat results in increased reactive oxygen species metabolic process]], in Neutrophils (PMID 25724285)
- Acetylcysteine promotes the reaction [the compound inhibits the reaction [Zinc Sulfate promotes the reaction [Paraquat results in increased reactive oxygen species metabolic process]]], in Neutrophils (PMID 25724285)
- Acetylcysteine promotes the reaction [the compound inhibits the reaction [Zinc Sulfate results in increased reactive oxygen species metabolic process]], in Neutrophils (PMID 25724285)
- the compound inhibits the reaction [Paraquat promotes the reaction [Zinc Sulfate results in increased reactive oxygen species metabolic process]], in Neutrophils (PMID 25724285)
- the compound inhibits the reaction [Paraquat results in increased reactive oxygen species metabolic process], in Neutrophils (PMID 25724285)
- the compound inhibits the reaction [Zinc Sulfate promotes the reaction [Paraquat results in increased reactive oxygen species metabolic process]], in Neutrophils (PMID 25724285)
- the compound inhibits the reaction [Zinc Sulfate results in increased reactive oxygen species metabolic process], in Neutrophils (PMID 25724285)
- the compound promotes the reaction [Acetylcysteine inhibits the reaction [Paraquat promotes the reaction [Zinc Sulfate results in increased reactive oxygen species metabolic process]]], in Neutrophils (PMID 25724285)
- the compound promotes the reaction [Acetylcysteine inhibits the reaction [Paraquat results in increased reactive oxygen species metabolic process]], in Neutrophils (PMID 25724285)
- the compound promotes the reaction [Acetylcysteine inhibits the reaction [Zinc Sulfate promotes the reaction [Paraquat results in increased reactive oxygen species metabolic process]]], in Neutrophils (PMID 25724285)
- the compound promotes the reaction [Acetylcysteine inhibits the reaction [Zinc Sulfate results in increased reactive oxygen species metabolic process]], in Neutrophils (PMID 25724285)
- Acetylcysteine promotes the reaction [the compound inhibits the reaction [Paraquat promotes the reaction [Zinc Sulfate results in increased superoxide dismutase activity]]], in Neutrophils (PMID 25724285)
- Acetylcysteine promotes the reaction [the compound inhibits the reaction [Paraquat results in increased superoxide dismutase activity]], in Neutrophils (PMID 25724285)
- Acetylcysteine promotes the reaction [the compound inhibits the reaction [Zinc Sulfate promotes the reaction [Paraquat results in increased superoxide dismutase activity]]], in Neutrophils (PMID 25724285)
- Acetylcysteine promotes the reaction [the compound inhibits the reaction [Zinc Sulfate results in increased superoxide dismutase activity]], in Neutrophils (PMID 25724285)
- the compound inhibits the reaction [Paraquat promotes the reaction [Zinc Sulfate results in increased superoxide dismutase activity]], in Neutrophils (PMID 25724285)
- the compound inhibits the reaction [Paraquat results in increased superoxide dismutase activity], in Neutrophils (PMID 25724285)
- the compound inhibits the reaction [Zinc Sulfate promotes the reaction [Paraquat results in increased superoxide dismutase activity]], in Neutrophils (PMID 25724285)
- the compound inhibits the reaction [Zinc Sulfate results in increased superoxide dismutase activity], in Neutrophils (PMID 25724285)
- the compound promotes the reaction [Acetylcysteine inhibits the reaction [Paraquat promotes the reaction [Zinc Sulfate results in increased superoxide dismutase activity]]], in Neutrophils (PMID 25724285)
- the compound promotes the reaction [Acetylcysteine inhibits the reaction [Paraquat results in increased superoxide dismutase activity]], in Neutrophils (PMID 25724285)
- the compound promotes the reaction [Acetylcysteine inhibits the reaction [Zinc Sulfate promotes the reaction [Paraquat results in increased superoxide dismutase activity]]], in Neutrophils (PMID 25724285)
- the compound promotes the reaction [Acetylcysteine inhibits the reaction [Zinc Sulfate results in increased superoxide dismutase activity]], in Neutrophils (PMID 25724285)

Compound: EUK-134 (MeSH C433928)
